MSS116 (SGD:S000002602)
Organism: Saccharomyces cerevisiae S288C
Type: Gene Ontology causal activity model

Annotated activities:
- MSS116 has G-quadruplex DNA binding [direct assay: PMID 30855040]
- MSS116 has G-quadruplex RNA binding [direct assay: PMID 30855040]
- MSS116 has RNA binding [direct assay: PMID 17081564]
- MSS116 has RNA helicase activity [direct assay: PMID 17081564]
- MSS116 has RNA strand annealing activity [direct assay: PMID 17081564]
- MSS116 has mRNA binding [high throughput direct assay: PMID 23222640]
- MSS116 acts in Group II intron splicing [mutant phenotype: PMID 15618406]
- MSS116 acts in transcription elongation by mitochondrial RNA polymerase [mutant phenotype: PMID 24732805]
- MSS116 acts in Group I intron splicing [mutant phenotype: PMID 15618406]
- MSS116 acts in transcription elongation by mitochondrial RNA polymerase (input RPO41) [direct assay: PMID 24732805]
- MSS116 acts in mitochondrial translational initiation (primary input COX1) [direct assay: PMID 28520979]
- MSS116 acts in mitochondrial translational elongation (primary input COX1) [direct assay: PMID 28520979]
- MSS116 acts in mitochondrial RNA processing [mutant phenotype: PMID 15618406]
- MSS116 acts in RNA folding [mutant phenotype: PMID 21045551]
Other statements:
- MSS116 (located in mitochondrial matrix) [mutant phenotype: PMID 2535893]
- MSS116 (located in mitochondrial ribosome) [direct assay: PMID 28520979]
- MSS116 (located in mitochondrion) [high throughput direct assay: PMID 24769239]